Kinetic measurements of one enzymatic reaction
SARS coronavirus: enzyme, 1a (P0C6U8), rep (P0C6X7). Source: Tanshinones as selective and slow-binding inhibitors for SARS-CoV cysteine proteases (PMID 22884354).
  forward direction; inhibited by Tanshinone IIB
  forward direction; inhibited by Methyl tanshinonate
  forward direction; inhibited by Cryptotanshinone
  forward direction; inhibited by Rosmariquinone
  forward direction; inhibited by Methyl tanshinonate; rate law Noncompetitive inhibition; recombinant; pH 6.8, 37 °C; concentration(Arg-Leu-Arg-Gly-Gly-AMC) 3e-05 M, concentration(Methyl tanshinonate) 0 to 0.0001 M, forward rate constant 0.0003217 ± 1.667e-05 s^-1, concentration(unknown compound) 5.4e-08 M, Ki(Methyl tanshinonate) 9.7e-06 ± 7e-07 M, reverse rate constant 4.428e-05 ± 3.333e-05 s^-1
  forward direction; inhibited by Tanshinone I; rate law Noncompetitive inhibition; recombinant; pH 6.8, 37 °C; concentration(unknown compound) 5.4e-08 M, Ki(Tanshinone I) 1.37e-05 ± 1e-07 M, reverse rate constant 5.582e-05 ± 5e-06 s^-1, concentration(Arg-Leu-Arg-Gly-Gly-AMC) 3e-05 M, concentration(Tanshinone I) 0 to 0.0001 M, forward rate constant 0.0005025 ± 5e-05 s^-1
  forward direction; inhibited by Rosmariquinone; rate law Mixed inhibition; recombinant; pH 6.8, 37 °C; concentration(unknown compound) 5.4e-08 M, Ki(Rosmariquinone) 2.15e-05 ± 1.3e-06 M, reverse rate constant 0.000108 ± 6.667e-06 s^-1, concentration(Arg-Leu-Arg-Gly-Gly-AMC) 3e-05 M, concentration(Rosmariquinone) 0 to 0.0001 M, forward rate constant 5 ± 0.8333 M^-1 s^-1
SARS coronavirus: enzyme, rep (P0C6X7), 1a (P0C6U8). Source: Tanshinones as selective and slow-binding inhibitors for SARS-CoV cysteine proteases (PMID 22884354).
  forward direction; inhibited by Tanshinone IIA
  forward direction; inhibited by Tanshinone I
  forward direction; inhibited by Dihydrotanshinone I
  forward direction; inhibited by Tanshinone IIA; rate law Noncompetitive inhibition; recombinant; pH 6.8, 37 °C; concentration(Tanshinone IIA) 0 to 0.0001 M, concentration(unknown compound) 5.4e-08 M, reverse rate constant 0.0001414 ± 1.667e-06 s^-1, concentration(Arg-Leu-Arg-Gly-Gly-AMC) 3e-05 M, Ki(Tanshinone IIA) 1.12e-05 ± 1e-07 M, forward rate constant 0.0008042 ± 0.0001 s^-1
  forward direction; inhibited by Tanshinone IIB; rate law Noncompetitive inhibition; recombinant; pH 6.8, 37 °C; Ki(Tanshinone IIB) 2.16e-05 ± 2e-06 M, concentration(Tanshinone IIB) 0 to 0.0001 M, concentration(Arg-Leu-Arg-Gly-Gly-AMC) 3e-05 M, reverse rate constant 7.84e-05 ± 3.333e-06 s^-1, concentration(unknown compound) 5.4e-08 M, forward rate constant 0.0004172 ± 5e-05 s^-1
  forward direction; inhibited by Cryptotanshinone; rate law Noncompetitive inhibition; recombinant; pH 6.8, 37 °C; concentration(Cryptotanshinone) 0 to 0.0001 M, forward rate constant 0.001355 ± 1.667e-05 s^-1, Ki(Cryptotanshinone) 9e-06 ± 2e-07 M, reverse rate constant 2.343e-05 ± 1.667e-06 s^-1, concentration(Cryptotanshinone) 3e-05 M, concentration(unknown compound) 5.4e-08 M
  forward direction; inhibited by Dihydrotanshinone I; rate law Noncompetitive inhibition; recombinant; pH 6.8, 37 °C; reverse rate constant 5.292e-05 ± 5e-06 s^-1, concentration(Arg-Leu-Arg-Gly-Gly-AMC) 3e-05 M, Ki(Dihydrotanshinone I) 1.12e-05 ± 0 M, forward rate constant 0.0005338 ± 1.667e-05 s^-1, concentration(unknown compound) 5.4e-08 M, concentration(Dihydrotanshinone I) 0 to 0.0001 M
Also curated for: SARS coronavirus EC 3.4.22.n14 (PMID 22884354).

Reaction: H2O + Arg-Leu-Arg-Gly-Gly-AMC <-> Arg-Leu-Arg-Gly-Gly + AMC (SABIO-RK)